Protein complexes predicted from mass spectrometry experiments, hu.MAP 3.0, confidence level 1 of 6 (1 is the highest)
Organism: Homo sapiens
Each line gives the genes, then the name.

KHDRBS3, RBM15 -> Complex 03560.1
UNG, CAMK2B, CAMK2D -> Complex 03561.1
INCENP, AURKC -> Complex 03562.1
TBC1D21, OR52N4 -> Complex 03563.1
HPR, S100A8, KIR3DS1 -> Complex 03564.1
TCN1, TMEM176B -> Complex 03565.1
SLC16A13, SLC5A4 -> Complex 03566.1
CD1E, KCNJ8 -> Complex 03567.1
INF2, TSTD2, PHLDA1, PALLD, PSD3 -> Complex 03568.1
NAAA, SEL1L3 -> Complex 03569.1
HCN1, TMEM40 -> Complex 03570.1
DYRK1A, C10orf71 -> Complex 03571.1
ZNF587B, ZNF765, ZNF467, ZNF761, ZNF721, ZNF480, ZNF443, ZFP30 -> Complex 03572.1
LCMT2, CCIN, NUDCD3 -> Complex 03573.1
CISD2, ST7L, ST7 -> Complex 03574.1
ZNF217, ZNF516 -> Complex 03575.1
TCEA1, VRK1 -> Complex 03576.1
MFN2, MFN1, TMC1 -> Complex 03577.1
FGL2, CYLD, ZNF282 -> Complex 03578.1
LRP6, RASD2 -> Complex 03579.1
EPHX4, PLEKHB2, CGRRF1 -> Complex 03580.1
RUNDC3A, RUNDC3B -> Complex 03581.1
NUBP1, QPCT -> Complex 03582.1
DHX37, UTP14A, PATZ1 -> Complex 03583.1
CLCN2, SH2D2A -> Complex 03584.1
NDFIP1, KCNK4 -> Complex 03585.1
WIPF3, WASL, WIPF1, WIPF2, ARHGEF10L -> Complex 03586.1
STK17B, UBA52 -> Complex 03587.1
TNFAIP6, ETNPPL, TXNDC16 -> Complex 03588.1
MAP1LC3B2, SAMD9, STEAP4, ITPKC, GSDMC, SSUH2 -> Complex 03589.1
VWC2L, ERI3, SPX -> Complex 03590.1
CYP2D6, ATRAID, SLC37A3, KCNIP1 -> Complex 03591.1
SEPHS1, SEPHS2, Q9NVL1 -> Complex 03592.1
SERPINE1, CD14 -> Complex 03593.1
ZNF564, PPP1R16B -> Complex 03594.1
CEP55, TRIOBP -> Complex 03595.1
KAT6B, KHSRP, FUBP1, FUBP3 -> Complex 03596.1
ZSCAN12, DMKN -> Complex 03597.1
APBB3, RHOBTB2 -> Complex 03598.1
CYTH3, CYTIP, CYTH1, CNKSR1, CYTH2, FRMD4A -> Complex 03599.1
